Lithium interactions with oxidative stress, inflammation and glutamatergic pathways
Parkinson’s Disease: Potential Actions of Lithium by Targeting the WNT/β-Catenin Pathway, Oxidative Stress, Inflammation and Glutamatergic Pathway. Alexandre Vallée, et al. Cells. 2021 Feb;10(2):230. PMC7911116, F2

Possible Homo sapiens genes, matched automatically to the figure's text: BCL2, BDNF, GSK3B
